MAP4K4 (Homo sapiens): relations recorded in Comparative Toxicogenomics Database
This database curates links between chemicals and genes. Its gene-to-gene pairs are inferred by rule, often only because both genes are linked to the same chemical, so the cited papers may not show a direct effect.

MAP4K4 changes the state of CASP4 [PMID 24865413]; EIF2AK3 [PMID 24865413].
MAP4K4 controls expression of DDIT3 [PMID 24865413].
MAP4K4 has its expression controlled by NOG [PMID 27188386]; TNF [PMID 30547786].
MAP4K4 has its state changed by ABCB1 [PMID 25728017, 28903495]; ALAD [PMID 16341691, 19515364, 20510440, 28903495, 30025905, 30081045]; ALDH2 [PMID 28212632, 28903495]; AQP7 [PMID 11972053, 32406909]; AQP9 [PMID 11972053, 19341753, 32406909]; AS3MT [PMID 28537708, 32406909]; BACH1 [PMID 28903495, 36096218]; CTSL [PMID 23968587, 32406909]; GCLM [PMID 25728017, 28903495]; GSTO1 [PMID 16930657, 32406909]; GSTT1 [PMID 25728017, 28903495]; HECTD4 [PMID 28212632, 28903495]; MT2A [PMID 22005883, 28903495]; MYL2 [PMID 28212632, 28903495]; PNP [PMID 12928150, 19248796, 32406909]; SLC11A2 [PMID 25483413, 28903495]; SLC4A7 [PMID 17687451, 28903495]; SLCO1B1 [PMID 16479312, 32406909]; STIM1 [PMID 24953315, 28903495]; TRPC1 [PMID 24953315, 28903495]; VDR [PMID 19515364, 20692022, 23433214, 28903495].
MAP4K4 is affected by (-)-demecolcine [PMID 23649840]; 17beta-estradiol [PMID 20660070, 20823114]; 2,3,7,8-tetrachlorodibenzodioxine [PMID 20106945, 21632981, 33387578]; 4,4'-sulfonyldiphenol [PMID 34186270]; Copper [PMID 30911355]; Enterolactone [PMID 19167446]; FR900359 [PMID 37730182]; N-methyl-4-phenylpyridinium [PMID 24810058]; Resveratrol [PMID 23557933]; Sulfates [PMID 25395096]; Vanadium [PMID 19000753]; Vincristine [PMID 23649840]; acetylsalicylic acid [PMID 15928584]; acrolein [PMID 32699268]; aflatoxin B1 [PMID 30157460]; all-trans-retinoic acid [PMID 33167477]; alpha-pinene [PMID 32699268]; arsenite(3-) [PMID 32406909]; benzo[a]pyrene [PMID 19770486, 20106945, 21632981, 22228805, 22316170, 22610609 and 3 more]; benzo[a]pyrene diol epoxide I [PMID 19150397]; bisphenol A [PMID 30903817, 31601247, 33376534, 34186270]; bortezomib [PMID 20977926]; bucladesine [PMID 20823114]; caffeine [PMID 35688186]; cannabidiol [PMID 30096889].
MAP4K4 is affected by carbamazepine [PMID 24752500]; chelator [PMID 30911355]; cisplatin [PMID 19561079]; copper(II) sulfate [PMID 19549813]; coumarin [PMID 35688186]; coumestrol [PMID 19167446]; cyclosporin A [PMID 25562108, 27989131]; diclofenac [PMID 24752500]; diuron [PMID 35967413]; dorsomorphin [PMID 27188386]; doxorubicin [PMID 29803840]; ethyl methanesulfonate [PMID 23649840]; formaldehyde [PMID 20655997, 23649840]; fulvestrant [PMID 31601247]; gallic acid [PMID 34408198]; hexadecanoic acid [PMID 30547786]; indometacin [PMID 16984733]; lead(0) [PMID 28903495]; medroxyprogesterone acetate [PMID 20823114]; menadione [PMID 20044591]; mercury dibromide [PMID 26272509]; methotrexate [PMID 21678067]; methyl methanesulfonate [PMID 23649840]; methylmercury chloride [PMID 23179753, 28001369]; nickel atom [PMID 25583101].
MAP4K4 is affected by ochratoxin A [PMID 30559759]; oleic acid [PMID 30547786]; ozone [PMID 32699268, 35430440]; progesterone [PMID 20660070]; quercetin [PMID 21632981]; ribonucleotide; sertraline [PMID 24865413]; silver molecular entity [PMID 29703973]; sodium arsenite [PMID 24431212]; tributylstannane [PMID 27678064]; trichostatin A [PMID 24935251, 26272509, 27188386]; valproic acid [PMID 23179753, 25979313, 26272509, 27188386, 29154799]; volatile organic compound [PMID 32699268]; vorinostat [PMID 27188386].
MAP4K4 is in a complex with G3BP1.